# diazepam-binding inhibitor (GABA receptor modulator, acyl-CoA-binding protein)
KEGG ortholog K08762
Symbol: DBI, ACBP

Pathways:
PPAR signaling pathway (map03320)

Functional classification:
KEGG Orthology (KO) > Brite Hierarchies > Protein families: signaling and cellular processes > Cytokines and neuropeptides
Cytokines and neuropeptides > Neuropeptides > Unclassified

Genes in model organisms:
Homo sapiens (human): DBI
Mus musculus (house mouse): Dbi, Dbil5
Drosophila melanogaster (fruit fly): Acbp1
Caenorhabditis elegans (nematode): acbp-1
Saccharomyces cerevisiae (budding yeast): ACB1
Arabidopsis thaliana (thale cress): ACBP6
Rattus norvegicus (rat): 102553848, Dbi, Dbil5
Danio rerio (zebrafish): dbi
Schizosaccharomyces pombe (fission yeast): acb1
Oryza sativa japonica (Japanese rice): 4333305, 4339921, 4344735

Cross-references:
COG: COG4281
GO: 0000062 0030156

References:
Marquardt H et al. Complete amino acid sequences of bovine and human endozepines. Homology with rat diazepam binding inhibitor. J Biol Chem 261:9727-31 (1986) PMID:3525533
